NK Cell
Rostock disease maps (immune cells, liver, lysosome). Organism: Homo sapiens.

Reactions and influences:
- MICA:ULBP3 + KLRC4-KLRK1 [NK cell] => MICA:ULBP3:KLRC4-KLRK1 [NK cell] (association; PMID 29599246)
- MICA:ULBP3:KLRC4-KLRK1 [NK cell] + HCST [NK cell] => nkg2d:dap10 (KLRC4-KLRK1:HCST:MICA:ULBP3) [NK cell] (association; PMID 12740575, 29599246)
- PIK3CA [NK cell] + nkg2d:dap10 (KLRC4-KLRK1:HCST:MICA:ULBP3) [NK cell] => nkg2d:dap10 (HCST:KLRC4-KLRK1:PIK3CA:MICA:ULBP3) {active} [NK cell] (association; PMID 19454690)
- nkg2d:dap10 (HCST:KLRC4-KLRK1:PIK3CA:MICA:ULBP3) {active} [NK cell] => GRB2 [NK cell] (PMID 30813924)
- nkg2d:dap10 (HCST:KLRC4-KLRK1:PIK3CA:MICA:ULBP3) {active} [NK cell] => PIK3CA [NK cell] (PMID 19454690)
- SYK {active} [NK cell] + PIK3CA [NK cell] => SYK:PIK3CA [NK cell] (association; PMID 29263215)
- PIK3CA [NK cell] activates RAC1 [NK cell] (PMID 19454690)
- PIK3CA [NK cell] => pip3 [NK cell] (PMID 30813924)
- VAV3 [NK cell] => VAV3 {phosphorylated, active} [NK cell] (catalysed by ITGAL:ITGB2:ICAM1 [NK cell], SYK:PIK3CA [NK cell]; PMID 15365099)
- VAV3 {phosphorylated, active} [NK cell] => VAV3 [NK cell] (catalysed by PTPN6:KIR3DL2:HLA-A [NK cell], PTPN6:KIR3DL1:HLA-B [NK cell], ptpn6:kir2dl1:hla:a (PTPN6:KIR2DL1:HLA-C) [NK cell]; possibly catalysed by pip3 [NK cell]; PMID 30813924, 30698860, 22772445)
- VAV3 {phosphorylated, active} [NK cell] => RAC1 [NK cell]
- RAC1 [NK cell] => PAK1 [NK cell] (PMID 11907067)
- MAP2K1 [NK cell] => MAP2K1 {phosphorylated} [NK cell] (catalysed by PAK1 [NK cell]; PMID 11907067)
- MAP2K1 {phosphorylated} [NK cell] => MAPK1 {phosphorylated} [NK cell] (PMID 11907067)
- MAPK1 {phosphorylated} [NK cell] activates release of cytokines (TNF:CSF2:IFNG) (PMID 11907067)
- HLA-B + KIR3DL1 [NK cell] => hla-b:klr3dl1 (KIR3DL1:HLA-B) [NK cell] (association; PMID 30698860, 20061407)
- PTPN6 [NK cell] + hla-b:klr3dl1 (KIR3DL1:HLA-B) [NK cell] => PTPN6:KIR3DL1:HLA-B [NK cell] (association; PMID 30698860)
- PTPN6 [NK cell] + HLA-A:KIR3DL3 [NK cell] => PTPN6:KIR3DL2:HLA-A [NK cell] (association; PMID 33049053, 30698860)
- PTPN6 [NK cell] + KIR2DL1:HLA-C [NK cell] => ptpn6:kir2dl1:hla:a (PTPN6:KIR2DL1:HLA-C) [NK cell] (association; PMID 22772445)
- hetrodimer (ITGAL:ITGB2) [NK cell] + ICAM1 => ITGAL:ITGB2:ICAM1 [NK cell] (association; PMID 15365099)
- HLA-A + KIR3DL3 [NK cell] => HLA-A:KIR3DL3 [NK cell] (association; PMID 30698860, 33049053)
- HLA-C + KIR2DL1 [NK cell] => KIR2DL1:HLA-C [NK cell] (association; PMID 22772445)
- HLA-C + KIR2DS2 [NK cell] => KIR2DS2:HLA-C [NK cell] (association; PMID 23189078)
- TYROBP [NK cell] + KIR2DS2:HLA-C [NK cell] + KLRC2:KLRD1:HLA-E [NK cell] + NCR2 [NK cell] => KLRC2:KLRD1:NCR2:KIR2DS2:TYROBP:HLA-C:HLA-E [NK cell] (association; PMID 15884055, 12205470, 23189078, 25384219)
- KLRC2:KLRD1:NCR2:KIR2DS2:TYROBP:HLA-C:HLA-E [NK cell] => KLRD1:KLRC2:NCR2:KIR2DS2:TYROBP {phosphorylated}:HLA-C:HLA-E {active} [NK cell] (catalysed by LCK [NK cell], FYN [NK cell]; Upon ligand-receptor recognition, DAP12 is phosphorylated by Lymphocyte-specific protein tyrosine kinase (Lck) and FYN oncogene related to SRC, FGR and YES (Fyn) [5]. These phosphorylation events result in recruitment of SYK family kinases such as Spleen tyrosine kinase (Syk) and Zeta-chain associated protein kinase 70kDa (ZAP70); PMID 16709819)
- KLRD1:KLRC2:NCR2:KIR2DS2:TYROBP {phosphorylated}:HLA-C:HLA-E {active} [NK cell] => ZAP70 {active} [NK cell] (PMID 11015446, 30224819)
- KLRD1:KLRC2:NCR2:KIR2DS2:TYROBP {phosphorylated}:HLA-C:HLA-E {active} [NK cell] => SYK {active} [NK cell] (PMID 15884055, 30224819)
- LAT [NK cell] => LAT {phosphorylated} [NK cell] (catalysed by ZAP70 {active} [NK cell]; PMID 16467082, 15972651)
- SHC2 [NK cell] => SHC2 {phosphorylated, active} [NK cell] (catalysed by ZAP70 {active} [NK cell], SYK {active} [NK cell]; DAP12 probably activates SHC (Src homology 2 domain containing) transforming protein 1 (Shc) via ZAP70; PMID 10911019)
- LAT {phosphorylated} [NK cell] => PLCG1 {active} [NK cell] (PMID 15972651)
- PLCG1 {active} [NK cell] activates calcium-mediated signaling [NK cell] (PMID 15972651, 27221712)
- calcium-mediated signaling [NK cell] activates PPP3CA [NK cell] (PMID 15972651, 27221712)
- NFATC1 {phosphorylated} [NK cell] => NFATC1 [NK cell] (catalysed by PPP3CA [NK cell]; PMID 27221712, 16393972)
- NFATC1 [NK cell] activates release of cytokines (TNF:CSF2:IFNG) (PMID 27221712, 16393972)
- SHC2 {phosphorylated, active} [NK cell] + GRB2 [NK cell] => SHC2 {phosphorylated, active}:GRB2 [NK cell] (association; PMID 9973481)
- SHC2 {phosphorylated, active}:GRB2 [NK cell] activates mapk signaling pathway [NK cell] (PMID 9973481)
- mapk signaling pathway [NK cell] activates release of cytokines (TNF:CSF2:IFNG) (PMID 34098947)
- LCP2 {phosphorylated} [NK cell] => LCP2 [NK cell] (catalysed by PTPN11:KLRC1:KLRD1:HLA-E [NK cell]; PMID 25929249, 15668918)
- HLA-E + KLRC1 [NK cell] => KLRC1:HLA-E [NK cell] (association; PMID 21800130)
- KLRC2:KLRD1 [NK cell] + HLA-E => KLRC2:KLRD1:HLA-E [NK cell] (association; PMID 25384219)
- KLRC1:HLA-E [NK cell] + KLRD1 [NK cell] => KLRC1:KLRD1:HLA-E [NK cell] (association; PMID 21800130)
- KLRC1:KLRD1:HLA-E [NK cell] + PTPN11 [NK cell] => PTPN11:KLRC1:KLRD1:HLA-E [NK cell] (association; PMID 21800130, 15668918)
- SH2D1A [NK cell] + cd28:cd244 (CD48:CD244 {phosphorylated}) [NK cell] => cd28:cd244:sh2d1a (CD48:CD244 {phosphorylated}:SH2D1A) [NK cell] (association)
- cd28:cd244:sh2d1a (CD48:CD244 {phosphorylated}:SH2D1A) [NK cell] + FYN [NK cell] => sh2d1a:fyn:cd28:cd244 (SH2D1A:FYN:CD48:CD244 {phosphorylated}) [NK cell] (association; PMID 15607804)
- sh2d1a:fyn:cd28:cd244 (SH2D1A:FYN:CD48:CD244 {phosphorylated}) [NK cell] activates nk cell response [NK cell] (PMID 15607804)
- nk cell response [NK cell] activates TNFSF10
- nk cell response [NK cell] activates FASLG
- CD48 + CD244 [NK cell] => cd28:cd244 (CD48:CD244 {phosphorylated}) [NK cell] (association; PMID 18056340, 15905190)
- cd28:cd244 (CD48:CD244 {phosphorylated}) [NK cell] + SH2D1B [NK cell] => cd28:cd244:sh2d1b (SH2D1B:CD244 {phosphorylated}:CD48) [NK cell] (association; PMID 18056340)
- cd28:cd244:sh2d1b (SH2D1B:CD244 {phosphorylated}:CD48) [NK cell] inhibits nk cell response [NK cell] (PMID 18056340)
- NCR1:CD247:FCER1G {active} [NK cell] => NCR1:FCER1G {phosphorylated}:CD247 {phosphorylated} {active} [NK cell] (catalysed by FYN [NK cell])
- NCR1:FCER1G {phosphorylated}:CD247 {phosphorylated} {active} [NK cell] activates SYK {active} [NK cell] (or NKp46-associated FcγR, and CD3ζchain-dependentactivation of Syk/ZAP70/PI3K signalin; PMID 26915066, 31134055)
- NCR1:FCER1G {phosphorylated}:CD247 {phosphorylated} {active} [NK cell] activates ZAP70 {active} [NK cell]
- NCR1 [NK cell] => NCR1:CD247:FCER1G {active} [NK cell] (catalysed by FCER1G [NK cell], CD247 [NK cell]; PMID 31134055)
- NCR3 [NK cell] => ncr1:fcer1g:cd247 (CD247:FCER1G:NCR3) {active} [NK cell] (catalysed by CD247 [NK cell], FCER1G [NK cell]; PMID 31134055)

Genes: KLRC2, KIR3DL1, KLRD1, NCR2, PTPN6, KIR3DL2, KLRC1, PTPN11, KIR2DS2, TYROBP, TNF, CSF2, IFNG, SHC2, GRB2, SYK, PIK3CA, KIR2DL1, KLRC4-KLRK1, HCST, SH2D1A, FYN, CD48, CD244, SH2D1B, HLA-B, HLA-A, KIR3DL3, HLA-C, HLA-E, ITGAL, ITGB2, ICAM1, MICA, ULBP3, NCR1, CD247, FCER1G, NCR3, VAV3, LCP2, RAC1, PAK1, MAP2K1, MAPK1, LCK, ZAP70, LAT, PLCG1, PPP3CA, NFATC1, FASLG, TNFSF10

Small molecules and drugs: pip3

Outcomes and processes: nk cell response, calcium-mediated signaling, mapk signaling pathway